Elovl6, ELOVL fatty acid elongase 6 (Rattus norvegicus)
=======================================================

Lipid-related gene in the LIPID MAPS Proteome Database (LMP012944). Gene ID 171402. UniProt Q920L6.

Synonyms: Lce2; rELO2;
Alternate names: elongation of very long chain fatty acids protein 6; ELOVL FA elongase 6; fatty acid elongase 2; fatty acyl-CoA elongase; long-chain fatty-acyl elongase; 3-keto acyl-CoA synthase Elovl6; very-long-chain 3-oxoacyl-CoA synthase 6; ELOVL family member 6, elongation of long chain fatty acids;
Map Location: 2q42
EC Number: 2.3.1.199
Summary: mouse homolog is a long chain fatty acyl elongase [RGD, Feb 2006]
Catalytic Activity: A very-long-chain acyl-CoA + malonyl-CoA = CoA + a very-long-chain 3-oxoacyl-CoA + CO(2).
Function: Condensing enzyme that catalyzes the synthesis of unsaturated C16 long chain fatty acids and, to a lesser extent, C18:0 and those with low desaturation degree
Similarity: Belongs to the ELO family
Subcellular Location: Endoplasmic reticulum membrane {ECO:0000305}; Multi-pass membrane protein .
Tissue Specificity: Expressed in liver and barely in brain
KEGG pathways: Biosynthesis of unsaturated fatty acids; Fatty acid biosynthesis, elongation, endoplasmic reticulum; Fatty acid elongation; Fatty acid metabolism; Metabolic pathways
Reactome pathways: Activation of gene expression by SREBF (SREBP); Fatty acid, triacylglycerol, and ketone body metabolism; Fatty Acyl-CoA Biosynthesis; Metabolism; Metabolism of lipids and lipoproteins; Regulation of cholesterol biosynthesis by SREBP (SREBF); Synthesis of very long-chain fatty acyl-CoAs; Triglyceride Biosynthesis
GO function: fatty acid elongase activity (IDA)
GO process: fatty acid elongation, monounsaturated fatty acid (IDA); fatty acid elongation, saturated fatty acid (IDA); long-chain fatty acid biosynthetic process (ISS)
GO component: endoplasmic reticulum (ISS); integral component of membrane (IEA)
Domains: ELO family